Regulator: STE11
Species: Saccharomyces cerevisiae S288C
Database: Saccharomyces Genome Database
Regulator gene: YLR362W, mitogen-activated protein kinase kinase kinase STE11

Activated targets (4):
- HHF1 (YBR009C), histone H4
- CTT1 (YGR088W), catalase T: Northern assay, cellular response to heat
- ALD3 (YMR169C), aldehyde dehydrogenase (NAD(+)) ALD3: Northern assay, cellular response to heat
- HHF2 (YNL030W), histone H4

Targets with both effects (1):
- PBS2 (YJL128C), mitogen-activated protein kinase kinase PBS2: Western blot, cellular hyperosmotic salinity response; Western blot
